Class: protein

Ligands:
RS-1 (inhibitor, inhibition; pIC50 4.9; sars-cov-2; PMID 38242544)
RS-2 (inhibitor, inhibition; pIC50 4.9; sars-cov-2; PMID 38242544)
nsp16 inhibitor 5a (inhibitor, inhibition; pIC50 5.1; sars-cov-2; PMID 37728236)
sinefungin (inhibitor, inhibition; pIC50 5.5; sars-cov-2; PMID 33874769)

Target: CoV 2'-O-methyltransferase
Family: Coronavirus (CoV) proteins
Subunits: CoV Non-structural protein 10|CoV Non-structural protein 16